An enzyme

[Reaction]
- galactitol + NAD+ = L-tagatose + NADH + H+

[Reactions in KEGG]
- Galactitol + NAD+ <=> L-Tagatose + NADH + H+ (R11637)

[Substrates]
- galactitol; NAD+

[Products]
- L-tagatose; NADH; H+

The enzyme described above: galactitol 2-dehydrogenase (L-tagatose-forming)
EC 1.1.1.406
Class: Oxidoreductases > Acting on the CH-OH group of donors > With NAD+ or NADP+ as acceptor
Systematic name: galactitol:NAD+ 2-oxidoreductase (L-tagatose-forming)
Also called: GatDH

[Comment]
- The enzyme, characterized in the bacterium Rhodobacter sphaeroides, has a wide subtrate specificity. In addition to galactitol, it primarily oxidizes D-threitol and xylitol, and in addition to L-tagatose, it primarily reduces L-erythrulose, D-ribulose and L-glyceraldehyde. It is specific for NAD+. The enzyme also shows activity with D-tagatose (cf. EC 1.1.1.16, galactitol 2-dehydrogenase).

[Orthologs]
- galactitol 2-dehydrogenase (L-tagatose-forming) (gatDH, K21702)

[History]
- EC 1.1.1.406 created 2017

[References]
- Schneider KH et al. Enzyme evolution in Rhodobacter sphaeroides: selection of a mutant expressing a new galactitol dehydrogenase and biochemical characterization of the enzyme. Microbiology 141 ( Pt 8):1865-73 (1995) PMID:7551050
- Carius Y et al. Structural insight into substrate differentiation of the sugar-metabolizing enzyme galactitol dehydrogenase from Rhodobacter sphaeroides D. J Biol Chem 285:20006-14 (2010) PMID:20410293
